mtDNA is more susceptible to damage than nuclear DNA; mtDNA mutations have been associated with aging and neurological disorders, as well as several cancers
Neuroinflammation in Primary Open-Angle Glaucoma. Stefania Vernazza, et al. J Clin Med. 2020 Oct;9(10):3172. PMC7601106, F2

mtDNA is more susceptible to damage than nuclear DNA; mtDNA mutations have been associated with aging and neurological disorders, as well as several cancers. The main role of the mitochondria is to produce cell ATP. This process is based on OXPHOS, and ROS generation is a by-product of this process. The cAMP/PKA signaling pathway can regulate the activity of OXPHOS through its interaction with AKAP proteins in the mitochondrial membrane, while SIRT proteins, sirtuins, play a fundamental role in restoring homeostasis during stress responses. In fact, sirtuins condition the activity of the NF-κB pathways and the failure of the recovery of homeostasis causes many chronic and acute inflammatory diseases that are connected to altered glycolysis and to the oxidation of fatty acids, at least in part, by the function which is dependent on the NAD + of the sirtuins. Oxidative stress and inflammation, which contribute to endothelial dysfunction in healthy elderly subjects, are the factors, which are absolutely important for the development of glaucoma. Aging is associated with endothelial dysfunction in humans, probably linked to an elevated expression of ET-1 and cyclooxygenase.
